MNXR187100: reaction in the MetaNetX namespace

Reaction: 4-hydroxyphenylheptadecanoyl-PKS15 + H2O = 17-(4-hydroxyphenyl)heptadecanoate + ACP
Not balanced or not checked.

The same reaction in each source database:
- ModelSEED rxn46834: H2O + 4-hydroxyphenylheptadecanoyl-PKS15 = H+ + ACP + 17-(4-hydroxyphenyl)heptadecanoate
